Pathway figure: Proposed HA biosynthetic pathway in S
Paper: Heterologous Production of Hyaluronic Acid in an ε-Poly-l-Lysine Producer, Streptomyces albulus. Tomohiro Yoshimura, et al. Appl Environ Microbiol. 2015 Jun;81(11):3631-3640. PMC4421038, F3

Caption: Proposed HA biosynthetic pathway in S. albulus. The pathway is based on the reported pathway in streptococci (). To constitute the entire HA pathway in S. albulus, the refactored hyaluronic acid synthase (hasAm) was coexpressed with UDP-glucose dehydrogenase (UdgA), UDP-N-acetylglucosamine pyrophosphorylase (GlmU), and UDP-glucose pyrophosphorylase (GtaB) from S. avermitilis, which are homologous to HasB, HasD, and HasC in streptococci, respectively.
